iPC815: iron metabolism
Organism: Yersinia pestis CO92
2 reactions and 12 genes.

1. Iron transporter
   Iron [extracellular space] <=> Iron [periplasm]
   Genes: (yiuA [YPO1310] and YPO_RS07535 [YPO1311] and YPO_RS07540 [YPO1312]) or (YPO_RS15745 [YPO2958] and YPO_RS15750 [YPO2959] and YPO_RS15755 [YPO2960]) or (yfeA [YPO2439] and yfeB [YPO2440] and yfeC [YPO2441] and yfeD [YPO2442]) or ybtP [YPO1913] or ybtQ [YPO1914]
   MetaNetX MNXR99589

2. Iron transporter
   Iron [periplasm] <=> Iron [cytosol]
   Genes: (yiuA [YPO1310] and YPO_RS07535 [YPO1311] and YPO_RS07540 [YPO1312]) or (YPO_RS15745 [YPO2958] and YPO_RS15750 [YPO2959] and YPO_RS15755 [YPO2960]) or (yfeA [YPO2439] and yfeB [YPO2440] and yfeC [YPO2441] and yfeD [YPO2442]) or ybtP [YPO1913] or ybtQ [YPO1914]
   MetaNetX MNXR99589